RHEA:40531: pikromycin synthase

Enzyme classification: EC 1.14.15.33, pikromycin synthase
Equation: narbomycin + 2 reduced [2Fe-2S]-[ferredoxin] + O2 + 2 H(+) = neopikromycin + 2 oxidized [2Fe-2S]-[ferredoxin] + H2O
Left side:
- narbomycin [narbomycin(1+)]: CHEBI:76801; formula C28H48NO7, charge 1; SMILES CC[C@H]1OC(=O)[C@H](C)C(=O)[C@H](C)[C@@H](O[C@@H]2O[C@H](C)C[C@H]([NH+](C)C)[C@H]2O)[C@@H](C)C[C@@H](C)C(=O)/C=C/[C@H]1C
- O2 [dioxygen]: CHEBI:15379; formula O2, charge 0; SMILES O=O
- 2 x reduced [2Fe-2S]-[ferredoxin]: GENERIC:10001; reactive part [2Fe-2S](1+) (CHEBI:33738)
- 2 x H(+) [hydron]: CHEBI:15378; formula H, charge 1; SMILES [H+]
Right side:
- neopikromycin [neopikromycin(1+)]: CHEBI:77350; formula C28H48NO8, charge 1; SMILES C[C@H]1C(=O)O[C@H]([C@@H](C)O)[C@H](C)/C=C/C(=O)[C@H](C)C[C@H](C)[C@H](O[C@@H]2O[C@H](C)C[C@H]([NH+](C)C)[C@H]2O)[C@@H](C)C1=O
- H2O [water]: CHEBI:15377; formula H2O, charge 0; SMILES O
- 2 x oxidized [2Fe-2S]-[ferredoxin]: GENERIC:10000; reactive part [2Fe-2S](2+) (CHEBI:33737)
Reaction SMILES (left to right): CC[C@H]1OC(=O)[C@H](C)C(=O)[C@H](C)[C@@H](O[C@@H]2O[C@H](C)C[C@H]([NH+](C)C)[C@H]2O)[C@@H](C)C[C@@H](C)C(=O)/C=C/[C@H]1C.S1[Fe]S[Fe+]1.S1[Fe]S[Fe+]1.O=O.[H+].[H+]>>[H][C@]1([C@@H](C)O)OC(=O)[C@H](C)C(=O)[C@H](C)[C@@H](O[C@@H]2O[C@H](C)C[C@H]([NH+](C)C)[C@H]2O)[C@@H](C)C[C@@H](C)C(=O)/C=C/[C@H]1C.S1[Fe+]S[Fe+]1.S1[Fe+]S[Fe+]1.[H]O[H]
Status: approved, chemically balanced.
Cross-references: MetaCyc RXN-15107; KEGG R10626

Enzymes curated in Swiss-Prot (1 proteins, 1 organisms):
- Streptomyces venezuelae: pikC, Cytochrome P450 monooxygenase PikC (O87605; experimental; PMID:16825192, PMID:19124459, PMID:19833867, PMID:24627965, PMID:9778370, PMID:9831532)

Literature: PMID:16825192, PMID:16724858, PMID:19124459, PMID:9831532
